# Fe2S2 iron-sulfur cluster
Type: chemical
Organism: Homo sapiens
Identifier: CHEBI:49601

Targets:
1. Fe2S2 iron-sulfur cluster (chemical) is a component of Succinate dehydrogenase-Mitochondrial respiratory chain complex II (complex). PMID 16143825